Paradigm shift in sepsis
Immune Deregulation in Sepsis and Septic Shock: Reversing Immune Paralysis by Targeting PD-1/PD-L1 Pathway. Yuki Nakamori, et al. Front Immunol. 2020;11:624279. PMC7925640, Figure 1

Paradigm shift in sepsis. In 1991, sepsis was defined as Systemic Inflammatory Response Syndrome (SIRS), which was caused by microbial infections. This definition emphasizes the concept that systemic inflammation is the key to sepsis. During the initial phases of sepsis, inflammation originating in the innate immune system is enhanced by multiple pathways as “cytokine storm”. Then, a new theory has since emerged positing that immunosuppression following initial hyperinflammation, eventually leading to prolonged and significant immunosuppression is the key pathophysiology. In terms of paired words, SIRS and compensatory anti-inflammatory response syndrome (CARS) symbolize this paradigm. In 2016, The Third International Consensus Definitions for Sepsis and Septic Shock (Sepsis-3) defined sepsis as life-threatening organ dysfunction caused by a dysregulated host response to infection. Both pro-inflammatory and anti-inflammatory genomic storms occur beginning in the earliest stages of infection, and the balance between the two determines whether clinically over-inflammation or immunosuppression then occurs. Persistent Inflammation, Immunosuppression, and Catabolism Syndrome (PICS) is an intriguing concept from the integrated point of view, which contends that SIRS and its counterpart CARS do not exist independently; rather, both are occurring simultaneously. As shown in the Surviving Sepsis Campaign guidelines, initial fluid resuscitation, earlier antibiotic administration and supportive care such as mechanical ventilation strategies, nutrition and PADIS (Pain, Agitation, Delirium, Immobility, and Sleep) management are key of sepsis management. With the development of these conventional basic treatment, there is an overall clinical outcome improvement, but mortality of sepsis still reaches high. Therefore, additional treatment method that targets the underlying essence of sepsis has been expected. At first, as sepsis was essentially understood as hyperinflammation, many anti-inflammation approaches were tried. However, none have demonstrated that those sepsis treatment strategies are effective. Then, focusing on the immunoparalytic aspect of sepsis, immune stimulation represents a new strategy for targeting sepsis. There are some promising molecules, among them PD-1/PD-L inhibitors, which can not only reverse immuostimulation but act as immunomodulation, are highly expected.

Possible Homo sapiens genes, matched automatically to the figure's text: TNF, IFNG, CSF2, CSF3, IL7
